Reaction: TAR-GLU (MNXM683407) + methanol (MNXM729799) = TAR-GLUME (MNXM683408) + H2O (WATER)
Not balanced or not checked.
Compounds:
- TAR-GLU (MNXM683407; seedM:cpd29589)
- methanol (MNXM729799; chebi:17790), CH4O, charge 0, SMILES [H]OC([H])([H])[H]
- TAR-GLUME (MNXM683408; seedM:cpd29590)
- H2O (WATER; mnx:WATER), H2O, charge 0, SMILES [H]O[H]

The same reaction in each source database:
- ModelSEED: H2O + TAR-GLUME = Methanol + TAR-GLU

Names: MCPTAR-RXN.c
EC numbers: 3.1.1.-
Source identifiers: ModelSEED rxn27989
MetaNetX MNXR178165
